Relations of Homo sapiens DENR in PhosphoSitePlus, through Pathway Commons

DENR has its phosphorylation controlled by CDK1 [PMID 17287340, 18452278, 18510355, 18669648, 19413330, 19651622 and 31 more]; CDK2 [PMID 17287340, 18452278, 18510355, 18669648, 19413330, 19651622 and 31 more].